EC 2.3.1.265: phosphatidylinositol dimannoside acyltransferase (BRENDA)
Synonyms: acyltransferase PatA, membrane acyltransferase, MSMEG 2934 protein, MSMEG_2934, PatA, phosphatidylinositol mannoside acyltransferase, PIM acyltransferase, PIM2 acyltransferase, ptfP1, Rv2611c
MetaCyc pathways: phosphatidylinositol mannoside biosynthesis

Kordulakova, J.; Gilleron, M.; Puzo, G.; Brennan, P.J.; Gicquel, B.; Mikusova, K.; Jackson, M. Identification of the required acyltransferase step in the biosynthesis of the phosphatidylinositol mannosides of Mycobacterium species (2003), J. Biol. Chem., 278, 36285-36295 .
Organisms: Mycobacterium tuberculosis, Mycobacterium tuberculosis H37Rv
Protein: patA (P9WMB5) [Mycobacterium tuberculosis, Mycobacterium tuberculosis H37Rv]
Substrates and products: palmitoyl-CoA + 2,6-di-O-alpha-D-mannosyl-1-phosphatidyl-1D-myo-inositol -> CoA + 2-O-(6-O-palmitoyl-alpha-D-mannosyl)-6-O-alpha-D-mannosyl-1-phosphatidyl-1D-myo-inositol [Mycobacterium tuberculosis, Mycobacterium tuberculosis H37Rv]; palmitoyl-CoA + 2-O-alpha-D-mannosyl-1-phosphatidyl-1D-myo-inositol -> CoA + 2-O-(6-O-palmitoyl-alpha-D-mannosyl)-1-phosphatidyl-1D-myo-inositol [Mycobacterium tuberculosis, Mycobacterium tuberculosis H37Rv]
Names used: Rv2611c [Mycobacterium tuberculosis]

Albesa-Jove, D.; Svetlikova, Z.; Tersa, M.; Sancho-Vaello, E.; Carreras-Gonzalez, A.; Bonnet, P.; Arrasate, P.; Eguskiza, A.; Angala, S.K.; Cifuente, J.O.; Kordulakova, J.; Jackson, M.; Mikusova, K.; Guerin, M.E. Structural basis for selective recognition of acyl chains by the membrane-associated acyltransferase PatA (2016), Nat. Commun., 7, 10906 .
Organisms: Mycolicibacterium smegmatis, Mycolicibacterium smegmatis mc(2)155 / ATCC 700084
Protein: patA (A0QWG5) [Mycolicibacterium smegmatis, Mycolicibacterium smegmatis mc(2)155 / ATCC 700084]
Substrates and products: palmitoyl-CoA + 2,6-di-O-alpha-D-mannosyl-1-phosphatidyl-1D-myo-inositol -> CoA + 2-O-(6-O-palmitoyl-alpha-D-mannosyl)-6-O-alpha-D-mannosyl-1-phosphatidyl-1D-myo-inositol [Mycolicibacterium smegmatis, Mycolicibacterium smegmatis mc(2)155 / ATCC 700084]; palmitoyl-CoA + 2-O-alpha-D-mannosyl-1-phosphatidyl-1D-myo-inositol -> CoA + 2-O-(6-O-palmitoyl-alpha-D-mannosyl)-1-phosphatidyl-1D-myo-inositol [Mycolicibacterium smegmatis, Mycolicibacterium smegmatis mc(2)155 / ATCC 700084]
Localisation: membrane [Mycolicibacterium smegmatis]
Variants: D131A (the mutant shows about 35% activity compared to the wild type enzyme) [Mycolicibacterium smegmatis]; E149A (the mutant shows about 75% activity compared to the wild type enzyme) [Mycolicibacterium smegmatis]; E200A (the mutant shows less than 3% activity compared to the wild type enzyme) [Mycolicibacterium smegmatis]; F182W/L197W (the mutant shows less than 3% activity compared to the wild type enzyme) [Mycolicibacterium smegmatis]; H126A (the mutant shows less than 3% activity compared to the wild type enzyme) [Mycolicibacterium smegmatis]; H284A (the mutant shows about 50% activity compared to the wild type enzyme) [Mycolicibacterium smegmatis]; R164A (the mutant shows about 78% activity compared to the wild type enzyme) [Mycolicibacterium smegmatis]
Crystal structure: using 100mM Tris-HCl pH 7.0, 230 mM MgCl2 and 12-16% (w/v) PEG 8000 [Mycolicibacterium smegmatis]
Purification: HisTrap column chromatography [Mycolicibacterium smegmatis]
Names used: PatA [Mycolicibacterium smegmatis]; Rv2611c [Mycolicibacterium smegmatis]

Svetlikova, Z.; Barath, P.; Jackson, M.; Kordulakova, J.; Mikusova, K. Purification and characterization of the acyltransferase involved in biosynthesis of the major mycobacterial cell envelope glycolipid-monoacylated phosphatidylinositol dimannoside (2014), Protein Expr. Purif., 100, 33-39 .
Organisms: Mycolicibacterium smegmatis, Mycolicibacterium smegmatis mc(2)155 / ATCC 700084
Protein: patA (A0QWG5) [Mycolicibacterium smegmatis, Mycolicibacterium smegmatis mc(2)155 / ATCC 700084]
Substrates and products: palmitoyl-CoA + 2,6-di-O-alpha-D-mannosyl-1-phosphatidyl-1D-myo-inositol -> CoA + 2-O-(6-O-palmitoyl-alpha-D-mannosyl)-6-O-alpha-D-mannosyl-1-phosphatidyl-1D-myo-inositol (preferred substrate) [Mycolicibacterium smegmatis, Mycolicibacterium smegmatis mc(2)155 / ATCC 700084]; palmitoyl-CoA + 2-O-alpha-D-mannosyl-1-phosphatidyl-1D-myo-inositol -> CoA + 2-O-(6-O-palmitoyl-alpha-D-mannosyl)-1-phosphatidyl-1D-myo-inositol [Mycolicibacterium smegmatis, Mycolicibacterium smegmatis mc(2)155 / ATCC 700084]
Localisation: cell envelope [Mycolicibacterium smegmatis]; cytosol [Mycolicibacterium smegmatis]; membrane [Mycolicibacterium smegmatis]
Subunits: x * 34000, SDS-PAGE [Mycolicibacterium smegmatis]
Cloning: expressed in Escherichia coli BL21(DE3)pLysS, Rosetta-gami (DE3)pLysS, and C41(DE3)cells [Mycolicibacterium smegmatis]
Purification: TALON Co2+ affinity resin column chromatography, and Superdex 200 gel filtration [Mycolicibacterium smegmatis]
Names used: MSMEG 2934 protein [Mycolicibacterium smegmatis]

Tersa, M.; Raich, L.; Albesa-Jove, D.; Trastoy, B.; Prandi, J.; Gilleron, M.; Rovira, C.; Guerin, M.E. The molecular mechanism of substrate recognition and catalysis of the membrane acyltransferase PatA from Mycobacteria (2018), ACS Chem. Biol., 13, 131-140 .
Organisms: Mycobacterium tuberculosis, Mycobacterium tuberculosis ATCC 25618, Mycobacterium tuberculosis H37Rv, Mycolicibacterium smegmatis, Mycolicibacterium smegmatis ATCC 700084, Mycolicibacterium smegmatis mc(2)155
Protein: patA (P9WMB5) [Mycobacterium tuberculosis, Mycobacterium tuberculosis ATCC 25618, Mycobacterium tuberculosis H37Rv]; patA (A0QWG5) (i.e. Mycobacterium smegmatis) [Mycolicibacterium smegmatis, Mycolicibacterium smegmatis ATCC 700084, Mycolicibacterium smegmatis mc(2)155]
Natural substrates and products: palmitoyl-CoA + 2,6-di-O-alpha-D-mannosyl-1-phosphatidyl-1D-myo-inositol -> CoA + 2-O-(6-O-palmitoyl-alpha-D-mannosyl)-6-O-alpha-D-mannosyl-1-phosphatidyl-1D-myo-inositol [Mycobacterium tuberculosis, Mycolicibacterium smegmatis, Mycolicibacterium smegmatis ATCC 700084, Mycobacterium tuberculosis H37Rv, Mycobacterium tuberculosis ATCC 25618, Mycolicibacterium smegmatis mc(2)155]; palmitoyl-CoA + 2-O-alpha-D-mannosyl-1-phosphatidyl-1D-myo-inositol -> CoA + 2-O-(6-O-palmitoyl-alpha-D-mannosyl)-1-phosphatidyl-1D-myo-inositol [Mycobacterium tuberculosis, Mycolicibacterium smegmatis, Mycolicibacterium smegmatis ATCC 700084, Mycobacterium tuberculosis H37Rv, Mycobacterium tuberculosis ATCC 25618, Mycolicibacterium smegmatis mc(2)155]
Substrates and products: donor and acceptor binding sites and mechanism, catalytic mechanism, detailed overview [Mycolicibacterium smegmatis, Mycolicibacterium smegmatis ATCC 700084, Mycolicibacterium smegmatis mc(2)155]
Inhibitors (-): inhibition mechanism analysis, overview [Mycobacterium tuberculosis]
Function: evolution (the amino-acid sequences of Mycobacterium tuberculosis and Mycobacterium smegmatis versions of PIM acyltransferase display 74% sequence identity and 84% sequence similarity. All residues that participate in both of the catalytic and substrate recognition mechanisms are strictly conserved between both proteins) [Mycobacterium tuberculosis, Mycolicibacterium smegmatis]; metabolism (the enzyme is part of the PIM biosynthetic pathway in mycobacteria, overview) [Mycobacterium tuberculosis, Mycolicibacterium smegmatis]; the enzyme catalyzes the transfer of a palmitoyl moiety from palmitoyl-CoA to the 6-position of the mannose ring linked to the 2-position of inositol in PIM1/PIM2. The crystal structure of the enzyme in the presence of 6-O-palmitoyl-alpha-D-mannopyranoside unravels the acceptor binding mechanism. The acceptor mannose ring localizes in a cavity at the end of a surface-exposed long groove where the active site is located, whereas the palmitate moiety accommodates into a hydrophobic pocket deeply buried in the alpha/beta core of the protein. Both fatty acyl chains of the PIM2 acceptor are essential for the reaction to take place, highlighting their critical role in the generation of a competent active site. By the use of combined structural and quantummechanics/molecular-mechanics (QM/MM) meta-dynamics, the catalytic mechanism of PatA is described at the atomic-electronic level, detailed structural rationale for a stepwise reaction, with the generation of a tetrahedral transition state for the rate-determining step, glycolipid acceptor binding site and the catalytic mechanism of PatA, overview [Mycobacterium tuberculosis]; the enzyme catalyzes the transfer of a palmitoyl moiety from palmitoyl-CoA to the 6-position of the mannose ring linked to the 2-position of inositol in PIM1/PIM2. The crystal structure of the enzyme in the presence of 6-O-palmitoyl-alpha-D-mannopyranoside unravels the acceptor binding mechanism. The acceptor mannose ring localizes in a cavity at the end of a surface-exposed long groove where the active site is located, whereas the palmitate moiety accommodates into a hydrophobic pocket deeply buried in the alpha/beta core of the protein. Both fatty acyl chains of the PIM2 acceptor are essential for the reaction to take place, highlighting their critical role in the generation of a competent active site. By the use of combined structural and quantummechanics/molecular-mechanics (QM/MM) meta-dynamics, the catalytic mechanism of PatA is described at the atomic-electronic level, detailed structural rationale for a stepwise reaction, with the generation of a tetrahedral transition state for the rate-determining step, glycolipid acceptor binding site and the catalytic mechanism of PatA, structure homology modeling, overview [Mycolicibacterium smegmatis]
Localisation: membrane [Mycobacterium tuberculosis, Mycolicibacterium smegmatis]; the enzyme has a large negatively charged cytoplasmic part, overview [Mycobacterium tuberculosis, Mycolicibacterium smegmatis]
Crystal structure: purified recombinant enzyme, cyrstallization attempts in the presence of Ac1PIM1/Ac2PIM1, Ac1PIM2/Ac2PIM2, or their deacylated analogues are unsuccessful. Crystallization of the enzyme in the presence of mannose phosphate, X-ray diffraction structure detremination and analysis at 2.42 A resolution, molecular replacement method and modelling [Mycolicibacterium smegmatis]
Cloning: gene MSMEG_2934, recombinant enzyme expression [Mycolicibacterium smegmatis]; gene Rv2611c, the third gene of a cluster of five ORFs potentially organized as a single transcriptional unit and likely to be involved in the synthesis of PIMs [Mycobacterium tuberculosis]
Purification: recombinant enzyme [Mycolicibacterium smegmatis]
Names used: membrane acyltransferase [Mycobacterium tuberculosis, Mycolicibacterium smegmatis]; MSMEG_2934 [Mycolicibacterium smegmatis]; PatA (ambiguous) [Mycobacterium tuberculosis, Mycolicibacterium smegmatis]; phosphatidylinositol mannoside acyltransferase (UniProt) [Mycobacterium tuberculosis, Mycolicibacterium smegmatis]; PIM acyltransferase (UniProt) [Mycobacterium tuberculosis, Mycolicibacterium smegmatis]; Rv2611c [Mycobacterium tuberculosis]

Sancho-Vaello, E.; Albesa-Jove, D.; Rodrigo-Unzueta, A.; Guerin, M. Structural basis of phosphatidyl-myo-inositol mannosides biosynthesis in mycobacteria (2017), Biochim. Biophys. Acta, 1862, 1355-1367 .
Organisms: Mycobacterium tuberculosis, Mycobacterium tuberculosis ATCC 25618, Mycobacterium tuberculosis H37Rv, Mycolicibacterium smegmatis, Mycolicibacterium smegmatis ATCC 700084, Mycolicibacterium smegmatis mc(2)155
Protein: patA (P9WMB5) [Mycobacterium tuberculosis, Mycobacterium tuberculosis ATCC 25618, Mycobacterium tuberculosis H37Rv]; patA (A0QWG5) (i.e. Mycobacterium smegmatis) [Mycolicibacterium smegmatis, Mycolicibacterium smegmatis ATCC 700084, Mycolicibacterium smegmatis mc(2)155]
Natural substrates and products: palmitoyl-CoA + 2,6-di-O-alpha-D-mannosyl-1-phosphatidyl-1D-myo-inositol -> CoA + 2-O-(6-O-palmitoyl-alpha-D-mannosyl)-6-O-alpha-D-mannosyl-1-phosphatidyl-1D-myo-inositol [Mycobacterium tuberculosis, Mycolicibacterium smegmatis, Mycolicibacterium smegmatis ATCC 700084, Mycobacterium tuberculosis H37Rv, Mycobacterium tuberculosis ATCC 25618, Mycolicibacterium smegmatis mc(2)155]; palmitoyl-CoA + 2-O-alpha-D-mannosyl-1-phosphatidyl-1D-myo-inositol -> CoA + 2-O-(6-O-palmitoyl-alpha-D-mannosyl)-1-phosphatidyl-1D-myo-inositol [Mycobacterium tuberculosis, Mycolicibacterium smegmatis, Mycolicibacterium smegmatis ATCC 700084, Mycobacterium tuberculosis H37Rv, Mycobacterium tuberculosis ATCC 25618, Mycolicibacterium smegmatis mc(2)155]
Substrates and products: the active site of PatA comprises a catalytic triad consisting of the acceptor O6 atom of Manp, the imidazole ring of His126, and the carboxylate group of Glu200. In the proposed reaction mechanism, His126 acts initially as a general base to deprotonate the acceptor hydroxyl group, facilitating the nucleophilic attack on the thioester bond of palmitoyl-CoA. The carboxylic group of Glu200 contributes to the correct positioning of the imidazole ring of His126 and is involved in a charge relay system that increases the nucleophilicity of the acceptor Manp hydroxyl and modulates the pKa of His126 to act as a base in the first step and as an acid in the second step, providing protonic assistance to the departing CoA leaving group [Mycobacterium tuberculosis, Mycolicibacterium smegmatis, Mycolicibacterium smegmatis ATCC 700084, Mycobacterium tuberculosis H37Rv, Mycobacterium tuberculosis ATCC 25618, Mycolicibacterium smegmatis mc(2)155]
Function: malfunction (disruption of gene MSMEG_2934 severely affects the groth of Mycobacterium smegmatis) [Mycolicibacterium smegmatis]; malfunction (disruption of gene Rv2611c abolishes the growth of Mycobacterium tuberculosis) [Mycobacterium tuberculosis]; metabolism (the enzyme is part of the PIM biosynthetic pathway in mycobacteria, detailed overview. Ac1PIM6 and Ac2PIM6 seems to be located in the outer leaflet of the inner membrane. Palmitic acid (C16:0) and 10-methyloctadecanoic acid (i.e. tuberculostearic acid) are the major fatty acid constituents of the biochemically isolated inner membrane. PIM2 is composed of two mannose (Man) residues attached to positions 2 and 6 of the myo-inositol ring of phosphatidyl-1D-myo-inositol (PI), whereas PIM6 is composed of a pentamannosyl group, t-alpha-Man(1->2)-alpha-Man(1->2)-alpha-Man(1->6)-alpha-Man(1->6)-alpha-Man(1->, attached to position 6 of the myo-inositol ring), in addition to the Manp residue present at position 2. The triacylated forms of PIM2 and PIM6 (Ac1PIM2 and Ac1PIM6) show major acyl forms containing two palmitic acid residues (C16) and one tuberculostearic acid residue (10-methyloctadecanoate, C19), where one fatty acyl chain is linked to the Manp residue attached to position 2 of myo-inositol, and two fatty acyl chains are located on the glycerol moiety. The tetraacylated forms, Ac2PIM2 and Ac2PIM6, are present predominantly as two populations bearing either three C16/one C19 or two C16/two C19. Two fatty acyl chains are located on the glycerol moiety, one fatty acyl chain is linked to the Manp residue attached to position 2 of myo-inositol and one fatty acyl chain is attached to position 3 of the myo-inositol unit) [Mycobacterium tuberculosis, Mycolicibacterium smegmatis]; physiological function (the PIM acyltransferase (PatA) is an essential membrane associated acyltransferase, it transfers a palmitoyl moiety from palmitoyl-CoA to the 6-position of the mannose ring linked to 2-position of inositol in PIM1/PIM2 resulting in Ac1PIM1 and Ac1PIM2) [Mycobacterium tuberculosis, Mycolicibacterium smegmatis]
Localisation: inner membrane [Mycobacterium tuberculosis, Mycolicibacterium smegmatis]; the enzyme shows a highly polarized electrostatic surface potential, which seems essential for the correct orientation of the enzyme to the cytosolic side of the plasma membrane, a key characteristic for peripheral and monotopic membrane proteins [Mycobacterium tuberculosis, Mycolicibacterium smegmatis]; plasma membrane [Mycobacterium tuberculosis, Mycolicibacterium smegmatis]
Variants: E200A (site-directed mutagenesis, inactive enzyme mutant) [Mycobacterium tuberculosis, Mycolicibacterium smegmatis]; H126A (site-directed mutagenesis, inactive enzyme mutant) [Mycobacterium tuberculosis, Mycolicibacterium smegmatis]
Subunits: enzyme PatA displays an alpha/beta architecture, with an acyl-binding pocket that runs along the enzyme's core and perpendicular to a long groove that contains the reaction center. The crystal structure provides unique insight into membrane association, acyl-donor recognition and catalysis [Mycobacterium tuberculosis, Mycolicibacterium smegmatis]
Names used: acyltransferase PatA [Mycobacterium tuberculosis, Mycolicibacterium smegmatis]; MSMEG_2934 [Mycolicibacterium smegmatis]; PatA (ambiguous) [Mycobacterium tuberculosis, Mycolicibacterium smegmatis]; phosphatidylinositol mannoside acyltransferase (UniProt) [Mycobacterium tuberculosis, Mycolicibacterium smegmatis]; PIM acyltransferase [Mycobacterium tuberculosis, Mycolicibacterium smegmatis]; Rv2611c [Mycobacterium tuberculosis]

Boldrin, F.; Anso, I.; Alebouyeh, S.; Sevilla, I.A.; Geijo, M.; Garrido, J.M.; Marina, A.; Cioetto Mazzabo, L.; Segafreddo, G.; Guerin, M.E.; Manganelli, R.; Prados-Rosales, R. The phosphatidyl-myo-inositol dimannoside acyltransferase PatA is essential for Mycobacterium tuberculosis growth in vitro and in vivo (2021), J. Bacteriol., 203, e00439-20.
Organisms: Mycobacterium tuberculosis, Mycobacterium tuberculosis ATCC 25618, Mycobacterium tuberculosis H37Rv
Protein: patA (P9WMB5) [Mycobacterium tuberculosis, Mycobacterium tuberculosis ATCC 25618, Mycobacterium tuberculosis H37Rv]
Natural substrates and products: 2,6-O-bis(alpha-D-mannopyranosyl)-1-phosphatidyl-1D-myo-inositol + palmitoyl-CoA -> 2-O-(alpha-D-mannosyl)-6-O-(6-O-palmitoyl-alpha-D-mannosyl)-1-phosphatidyl-1D-myo-inositol + CoA [Mycobacterium tuberculosis, Mycobacterium tuberculosis H37Rv, Mycobacterium tuberculosis ATCC 25618]; palmitoyl-CoA + 2,6-di-O-alpha-D-mannosyl-1-phosphatidyl-1D-myo-inositol -> CoA + 2-O-(6-O-palmitoyl-alpha-D-mannosyl)-6-O-alpha-D-mannosyl-1-phosphatidyl-1D-myo-inositol [Mycobacterium tuberculosis, Mycobacterium tuberculosis H37Rv, Mycobacterium tuberculosis ATCC 25618]
Function: malfunction (silencing of patA in axenic cultures results in bacterial death. Production of PIM is greatly reduced in patA-depleted mycobacteria. In strain TB506.1, a reduction is observed in lipid bands I, II, and III, corresponding to Ac1PIM6, Ac2PIM6, and Ac1PIM2, respectively) [Mycobacterium tuberculosis]; metabolism (PatA is a membrane-associated acyltransferase that transfers a palmitoyl moiety from palmitoyl coenzyme A (palmitoyl-CoA) to the 6-position of the mannose ring linked to the 2-position of inositol in PIM1/PIM2. PIMs are based on a phosphatidyl-myo-inositol (PI) anchor and can contain one to six mannose residues and up to four acyl chains. The tri- and tetra-acylated phosphatidyl-myo-inositol dimannosides (Ac1PIM2 and Ac2PIM2, respectively) are considered both metabolic end products and intermediates in the biosynthesis of the tri- and tetra-phosphatidyl-myo-inositol hexamannosides (Ac1PIM6 and Ac2PIM6, respectively), lipomannan (LM), and lipoarabinomannan (LAM)) [Mycobacterium tuberculosis]; lipid profile characterization by thin-layer chromatography [Mycobacterium tuberculosis]; physiological function (Mycobacterium tuberculosis comprises an unusual cell envelope dominated by unique lipids and glycans that provides a permeability barrier against hydrophilic drugs and is central for its survival and virulence. Phosphatidyl-myo-inositol mannosides (PIMs) are glycolipids considered to be not only key structural components of the cell envelope but also precursors of lipomannan (LM) and lipoarabinomannan (LAM), important lipoglycans implicated in host-pathogen interactions. PatA is a membrane-associated acyltransferase that transfers a palmitoyl moiety from palmitoyl coenzyme A (palmitoyl-CoA) to the 6-position of the mannose ring linked to the 2-position of inositol in PIM1/PIM2. The function of PatA is vital for Mycobacterium tuberculosis in vitro and in vivo, requirement of PatA for viability. Gene patA is essential for growth in macrophages and in mice) [Mycobacterium tuberculosis]
Expression: down-regulated (patA expression is downregulated by anhydrotetracycline) [Mycobacterium tuberculosis]
Localisation: membrane (membrane-associated on the cytosolic side) [Mycobacterium tuberculosis]
Variants: construction of a patA conditional mutant strain TB506.1, silencing of patA is bactericidal in batch cultures. Level of pimA expression remains unaltered in the strain in absence of anhydrotetracycline, while in presence of anhydrotetracycline, pimA is exclusively repressed in mutant strain TB99 and patA is exclusively repressed in TB506.1.The mRNA levels of rv2612c remain constant in strains TB99 and TB506.1. The phenotype is associated with significantly reduced levels of Ac1PIM2, an important structural component of the mycobacterial inner membrane. During macrophage infection and in a mouse model of infection, a dramatic decrease in viable counts is observed upon silencing of the patA gene. Production of PIM is greatly reduced in patA-depleted mycobacteria [Mycobacterium tuberculosis]
Cloning: gene patA or Rv2611c, patA is part of a predicted operon including pimA (rv2610c) and rv2609c, quantitative reverse transcription PCR enzyme expression analysis [Mycobacterium tuberculosis]
Application: drug development (enzyme PatA is a target for drug discovery programs against the major human pathogen, Mycobacterium tuberculosis. The mycobacterial cell envelope, with phosphatidyl-myo-inositol mannosides (PIMs) as key virulence factors and important components of the cell envelope, is a major factor in this intrinsic drug resistance) [Mycobacterium tuberculosis]
Names used: PatA [Mycobacterium tuberculosis]; phosphatidyl-myo-inositol dimannoside acyltransferase [Mycobacterium tuberculosis]; phosphatidylinositol mannoside acyltransferase (SwissProt) [Mycobacterium tuberculosis]; PIM acyltransferase (SwissProt) [Mycobacterium tuberculosis]; Rv2611c [Mycobacterium tuberculosis]